Left side:
- a 1,2-diacyl-sn-glycero-3-phosphoglycerol [1,2-diacyl-sn-glycero-3-phosphoglycerol(1−)]: CHEBI:145394; formula C8H12O10PR2, charge -1; SMILES [1*]C(=O)OC[C@H](COP(=O)([O-])OCC(O)CO)OC([2*])=O
- H2O [water]: CHEBI:15377; formula H2O, charge 0; SMILES O
Right side:
- glycerol 1-phosphate [glycerol 1-phosphate(2−)]: CHEBI:231935; formula C3H7O6P, charge -2; SMILES O=P([O-])([O-])OCC(O)CO
- a 1,2-diacyl-sn-glycerol [1,2-diacyl-sn-glycerol]: CHEBI:17815; formula C5H6O5R2, charge 0; SMILES [1*]C(=O)OC[C@H](CO)OC([2*])=O
- H(+) [hydron]: CHEBI:15378; formula H, charge 1; SMILES [H+]
Reaction SMILES (left to right): [1*]C(=O)OC[C@H](COP(=O)([O-])OCC(O)CO)OC([2*])=O.[H]O[H]>>O=P([O-])([O-])OCC(O)CO.[1*]C(=O)OC[C@H](CO)OC([2*])=O.[H+]
Status: approved, chemically balanced.

Enzymes curated in Swiss-Prot (1 proteins, 1 organisms):
- Listeria monocytogenes serovar 1/2a (strain ATCC BAA-679 / EGD-e): plcB, Phospholipase C (P33378; physiological direction left-to-right; experimental; PMID:8331063)

Literature: PMID:8331063

These participants make up RHEA:78967: a 1,2-diacyl-sn-glycero-3-phosphoglycerol + H2O = glycerol 1-phosphate + a 1,2-diacyl-sn-glycerol + H(+)
Cross-references: KEGG R02027
